A biosynthetic gene cluster
Organism: Metarhizium robertsii ARSEF 23 (NCBI taxon 655844)
Biosynthetic class: terpene; PKS
Locus: ADNJ02000014.1, positions 52987-74527. Evidence linking the locus to the compound: Heterologous expression
Annotation: completeness unknown, quality questionable.

Genes, in cluster order
- MAA_07496 (EFY96950.1; 2181 aa, - strand): BcPKS18, polyketide synthase. predicted role: biosynthetic; domain order PKS_KS(Iterative-KS) - PKS_AT - PP-binding - cMT
- MAA_07497 (EFY96951.2; 173 aa, - strand): AtmB protein
- MAA_11696 (KHO10692.1; 109 aa, + strand): hypothetical protein
- MAA_07498 (EFY96952.1; 337 aa, - strand): Polyprenyl synthetase-related protein. predicted role: biosynthetic; domains fung_ggpps
- MAA_07499 (EFY96953.2; 322 aa, + strand): FAD binding domain-containing protein. predicted role: other
- MAA_07500 (EFY96954.1; 509 aa, + strand): FAD-binding, type 2. predicted role: biosynthetic, additional

References: PMID 32286350

This cluster makes subglutinol A, subglutinol B (MIBiG BGC0002427).

Compounds
- subglutinol A: SMILES CC1=C(OC(=O)C(=C1O)C[C@@H]2C(=C)CC[C@@H]3[C@@]2(CC[C@H]4[C@]3(C[C@H](O4)C=C(C)C)C)C)C; database ids npatlas:NPA003785
- subglutinol B: SMILES C=C1CC[C@H]2[C@]3(C)C[C@H](C=C(C)C)O[C@H]3CC[C@]2(C)[C@@H]1CC1=C(O)C(C)=C(C)OC1=O; database ids npatlas:NPA028961